Angptl1
Organism: Mus musculus
Protein name: Angiopoietin-related protein 1

Receptors in cell-cell communication lists:
1. Tek (Angiopoietin-1 receptor): listed by Baccin 2020, Cain 2020, CellTalkDB, ConnectomeDB2025, Ding 2016, LIANA mouse consensus, NicheNet v1, Skelly 2018, Yuzwa 2016; inferred from the human pair; secreted ligand; curators' verdict: incorrect; PMID 10051567
2. Itga1+Itgb1: listed by CellChatDB v2, LIANA mouse consensus; ANGPTL signalling; secreted signaling; PMID 24478758
3. Pirb (Paired immunoglobulin-like receptor B): listed by CellChatDB v2, LIANA mouse consensus; ANGPTL signalling; secreted signaling; PMID 24478758
4. B1AWS8: listed by OmniPath ligrecextra; stimulation; PMID 10051567, 15284220, 23331499
5. Lair1 (Leukocyte-associated immunoglobulin-like receptor 1): listed by ConnectomeDB2025; inferred from the human pair; PMID 22660330